EC 3.5.1.98: histone deacetylase (BRENDA) (part 7 of 9)
Reaction: hydrolysis of an N6-acetyl-lysine residue of a histone to yield a deacetylated histone

Chen, Y.; Huang, P.; Ai, W.; Li, X.; Guo, W.; Zhang, J.; Yang, J. Histone deacetylase activity is decreased in peripheral blood monocytes in patients with COPD (2012), J. Inflamm., 9, 10.
Organisms: Homo sapiens
Protein: patients with chronic obstructive pulmonary disease
Application: medicine (compared with healthy non-smokers, HDAC activity in the peripheral blood mononuclear cells of patients with chronic obstructive pulmonary disease is decreased by 40%. In patients with chronic obstructive pulmonary disease, HDAC activity is negatively correlated to smoke intensity. In chronic obstructive pulmonary disease patients who have smoked for more than 40 pack-years, HDAC activity in peripheral blood mononuclear cells is 40% lower than that in chronic obstructive pulmonary disease patients who have smoked fewer than 40 pack-years. Serum CXCL8 levels in patients with chronic obstructive pulmonary disease are significantly higher than that in controls and are negatively correlated to HDAC activities)

Mahboobi, S.; Sellmer, A.; Winkler, M.; Eichhorn, E.; Pongratz, H.; Ciossek, T.; Baer, T.; Maier, T.; Beckers, T. Novel chimeric histone deacetylase inhibitors: a series of lapatinib hybrides as potent inhibitors of epidermal growth factor receptor (EGFR), human epidermal growth factor receptor 2 (HER2), and histone deacetylase activity (2010), J. Med. Chem., 53, 8546-8555.
Organisms: Homo sapiens
Inhibitors (-): (E)-3-[3-[4-(3-chloro-4-(3-fluorobenzyloxy)phenylamino)quinazolin-6-yl]phenyl]-N-hydroxyacrylamide (inhibitor for both EGFR/HER2 kinase and HDAC with potent cellular activity, i.e. target inhibition and cytotoxicity); 3-[5-[4-(3-chloro-4-(3-fluorobenzyloxy)phenylamino)quinazolin-6-yl]furan-2-yl]-N-hydroxy-acrylamide (inhibitor for both EGFR/HER2 kinase and HDAC with potent cellular activity, i.e. target inhibition and cytotoxicity)
IC50: 0.000035 mM for (E)-3-[3-[4-(3-chloro-4-(3-fluorobenzyloxy)phenylamino)quinazolin-6-yl]phenyl]-N-hydroxyacrylamide (recombinant HDAC3, pH not specified in the publication, temperature not specified in the publication); 0.000047 mM for (E)-3-[3-[4-(3-chloro-4-(3-fluorobenzyloxy)phenylamino)quinazolin-6-yl]phenyl]-N-hydroxyacrylamide (recombinant HDAC1, pH not specified in the publication, temperature not specified in the publication); 0.000066 mM for (E)-3-[3-[4-(3-chloro-4-(3-fluorobenzyloxy)phenylamino)quinazolin-6-yl]phenyl]-N-hydroxyacrylamide (recombinant HDAC6, pH not specified in the publication, temperature not specified in the publication); 0.000086 mM for (E)-3-[3-[4-(3-chloro-4-(3-fluorobenzyloxy)phenylamino)quinazolin-6-yl]phenyl]-N-hydroxyacrylamide (recombinant HDAC8, pH not specified in the publication, temperature not specified in the publication); 0.00023 mM for 3-[5-[4-(3-chloro-4-(3-fluorobenzyloxy)phenylamino)quinazolin-6-yl]furan-2-yl]-N-hydroxy-acrylamide (recombinant HDAC8, pH not specified in the publication, temperature not specified in the publication); 0.00061 mM for 3-[5-[4-(3-chloro-4-(3-fluorobenzyloxy)phenylamino)quinazolin-6-yl]furan-2-yl]-N-hydroxy-acrylamide (recombinant HDAC3, pH not specified in the publication, temperature not specified in the publication); 0.00063 mM for 3-[5-[4-(3-chloro-4-(3-fluorobenzyloxy)phenylamino)quinazolin-6-yl]furan-2-yl]-N-hydroxy-acrylamide (recombinant HDAC1, pH not specified in the publication, temperature not specified in the publication); 0.0063 mM for 3-[5-[4-(3-chloro-4-(3-fluorobenzyloxy)phenylamino)quinazolin-6-yl]furan-2-yl]-N-hydroxy-acrylamide (recombinant HDAC6, pH not specified in the publication, temperature not specified in the publication)

Kaufmann, I.; White, E.; Azad, A.; Marguerat, S.; Baehler, J.; Proudfoot, N.J. Transcriptional activation of the general amino acid permease gene per1 by the histone deacetylase Clr6 Is regulated by Oca2 kinase (2010), Mol. Cell. Biol., 30, 3396-3410.
Organisms: Schizosaccharomyces pombe
Function: physiological function (role for Clr6 in transcriptional regulation of amino acid permease gene per1. When ammonia is used as the nitrogen source, low levels of per1 are transcribed and histones in the coding and surrounding regions of per1 are acetylated. In the presence of proline, histones at per1 are deacetylated in a Clr6-dependent manner)
Names used: Clr6

Hnilicova, J.; Hozeifi, S.; Duskova, E.; Icha, J.; Tomankova, T.; Stanek, D. Histone deacetylase activity modulates alternative splicing (2011), PLoS ONE, 6, e16727.
Organisms: Homo sapiens
Function: physiological function (activity of histone deacetylases influences splice site selection. Splicing of 700 genes in heLa cells is altered after HDAC inhibition. HDAC inhibition induces histone H4 acetylation and increases RNA Polymerase II processivity along an alternatively spliced element. In addition, HDAC inhibition reduces co-transcriptional association of the splicing regulator SRp40 with the target fibronectin exon. The depletion of HDAC1 has similar effect on fibronectin alternative splicing as global HDAC inhibition. This effect is reversed upon expression of mouse HDAC1 but not a catalytically inactive mutant)
Source tissue: HeLa cell

Meyners, C.; Baud, M.G.; Fuchter, M.J.; Meyer-Almes, F.J. Kinetic method for the large-scale analysis of the binding mechanism of histone deacetylase inhibitors (2014), Anal. Biochem., 460, 39-46.
Organisms: Alcaligenes sp., Alcaligenes sp. DSM 11172, Homo sapiens
Protein: hdaH (Q70I53) (i.e. Bordetella sp. strain FB188) [Alcaligenes sp., Alcaligenes sp. DSM 11172]; HDAC1 (Q13547), HDAC8 (Q9BY41), HDAC6 (Q9UBN7) (HDAC1 (Q13547): isozyme HDAC1; HDAC8 (Q9BY41): isozyme HDAC8; HDAC6 (Q9UBN7): isozyme HDAC6) [Homo sapiens]
Substrates and products: Boc-acetyl-Lys-7-amido-4-methylcoumarin + H2O -> Boc-acetyl-Lys + 7-amino-4-methylcoumarin [Homo sapiens]; Boc-trifluoroacetyl-Lys-7-amido-4-methylcoumarin + H2O -> Boc-trifluoroacetyl-Lys + 7-amino-4-methylcoumarin [Homo sapiens]
Inhibitors (-): 2,2,3,3,4,4,5,5,6,6,7,7-dodecafluorooctanedioic acid hydroxyamide phenylamide [Alcaligenes sp., Homo sapiens]; enzyme binding mechanisms, overview [Alcaligenes sp.]; enzyme binding mechanisms, overview; enzyme binding mechanisms, overview; enzyme binding mechanisms, overview [Homo sapiens]; N-hydroxy-4-{[5-(propan-2-yl)naphthalene-1-sulfonyl]amino}butanamide [Alcaligenes sp., Homo sapiens]; N-hydroxy-5-{[5-(propan-2-yl)naphthalene-1-sulfonyl]amino}pentanamide [Alcaligenes sp., Homo sapiens]; N-hydroxy-6-{[5-(propan-2-yl)naphthalene-1-sulfonyl]amino}hexanamide [Alcaligenes sp., Homo sapiens]; N-hydroxy-7-{[5-(propan-2-yl)naphthalene-1-sulfonyl]amino}heptanamide [Alcaligenes sp., Homo sapiens]; N-hydroxy-8-{[5-(propan-2-yl)naphthalene-1-sulfonyl]amino}octanamide [Alcaligenes sp., Homo sapiens]; N-hydroxy-N~3~-[5-(propan-2-yl)naphthalene-1-sulfonyl]-beta-alaninamide [Alcaligenes sp., Homo sapiens]; suberoylanilide hydroxamic acid [Alcaligenes sp.]; suberoylanilide hydroxamic acid (complete inhibition; complete inhibition) [Homo sapiens]; suberoylanilide trifluoromethylketone [Alcaligenes sp., Homo sapiens]; trichostatin A [Alcaligenes sp., Homo sapiens]
Ki: inhibition kinetic calculations, Kd values, detailed overview [Alcaligenes sp., Homo sapiens]
KM: enzyme kinetic calculations, overview [Alcaligenes sp., Homo sapiens]
Source tissue: commercial preparation [Homo sapiens]
pH optimum: 8 (assay at) [Alcaligenes sp., Homo sapiens]
Temperature optimum: 25 °C (assay at) [Alcaligenes sp., Homo sapiens]
Cloning: recombinant expression of His-tagged enzyme [Alcaligenes sp.]; recombinant expression of His-tagged isozyme HDAC8 [Homo sapiens]
Names used: deacetylase-like amidohydrolase [Alcaligenes sp.]; FB188 HDAH [Alcaligenes sp.]; HDAC1 [Homo sapiens]; HDAC6 [Homo sapiens]; HDAC8 [Homo sapiens]; HDAH [Alcaligenes sp.]

Karthikeyan, G.; Paul-Satyaseela, M.; Dhatchana Moorthy, N.; Gopalaswamy, R.; Narayanan, S. Functional characterization of Candida albicans Hos2 histone deacetylase (2013), F1000Res., 2, 238.
Organisms: Candida albicans, Candida albicans ATCC 90028
Protein: gene HOS2 [Candida albicans, Candida albicans ATCC 90028]
Natural substrates and products: N-acetyl-lysine-histone + H2O -> acetate + histone [Candida albicans, Candida albicans ATCC 90028]
Substrates and products: Boc-acetyl-Lys-7-amido-4-methylcoumarin + H2O -> Boc-acetyl-Lys + 7-amino-4-methylcoumarin [Candida albicans, Candida albicans ATCC 90028]; purified fungal Hos2 protein consistently deacetylates tubulins, rather than histones from trichostatin A-treated cells. Hos2 does not show any sirtuin activity, the enzyme deacetylates human nuclear histones from HeLa cells and human acetylated tubulin from Jurkat cells, overview [Candida albicans, Candida albicans ATCC 90028]
Metals and ions: Mg2+ (required) [Candida albicans]
Inhibitors (-): MGCD 290 (an enzyme Hos2 inhibitor, for use in combination with azoles, such as fluconazole, for fungal infections) [Candida albicans]; MS-275 (56.3% inhibition at 0.01 mM, 46.3% inhibition at 0.001 mM) [Candida albicans]; suberoylanilide hydroxamic acid [Candida albicans]; trichostatin A [Candida albicans]
IC50: 0.0000028 mM for trichostatin A (pH 8.0, 37°C, recombinant enzyme) [Candida albicans]; 0.000065 mM for suberoylanilide hydroxamic acid (pH 8.0, 37°C, recombinant enzyme) [Candida albicans]
Function: malfunction (deletion of Hos2, the catalytic subunit of the Set3 complex, produces a phenotype resembling inhibition of the Set3C by trichostatin-A) [Candida albicans]; enzyme Hos2 is not inhibited by class I inhibitors such as MS-275 [Candida albicans]; physiological function (the Hos2/Set3 histone deacetylase complex (Set3C) plays a key role in the conversion of white phase to virulent opaque phase in Candida albicans. Azole resistance can be reversed by the co-administration of a histone deacetylase inhibitor, suggesting that resistance is mediated by epigenetic mechanisms possibly involving the fungal deacetylase Hos2) [Candida albicans]
Source tissue: mycelium [Candida albicans]
pH optimum: 8 (assay at) [Candida albicans]
Temperature optimum: 37 °C (assay at) [Candida albicans]
Cloning: gene HOS2, DNA and amino acid sequence determination and analysis, recombinant expression of N-terminally His6-atgegd enzyme in Spodoptera frugiperda Sf9 cells [Candida albicans]
Purification: recombinant N-terminally His6-atgegd enzyme from Spodoptera frugiperda Sf9 cells by nickel affinity chromatography and dialysis [Candida albicans]
Names used: class I HDAC [Candida albicans]; HDAC [Candida albicans]; Hos2 [Candida albicans]

Huang, J.; Barr, E.; Rudnick, D.A. Characterization of the regulation and function of zinc-dependent histone deacetylases during rodent liver regeneration (2013), Hepatology, 57, 1742-1751.
Organisms: Mus musculus
Metals and ions: Zn2+ (zinc-dependent enzyme)
Inhibitors (-): suberoylanilide hydroxyamic acid (a specific inhibitor of zinc-dependent histone deacetylase activity. The compound directly induces p19INK4d expression in regenerating liver by increasing p19INK4d promoter-associated histone acetylation, molecular mechanisms by which the inhibitor delays liver regeneration exerting promoter-specific effects on histone acetylation during liver regeneration, overview)
Function: isoform-specific regulation of zinc-dependent histone deacetylase expression, subcellular localization, and activity in regenerating liver. The signals that regulate the PH-induced metabolic response to hepatic insufficiency are not downstream, but might be upstream, of the target of suberoylanilide hydroxyamic acid's anti-regenerative activity; physiological function (the enzyme activity promotes liver regeneration by regulating hepatocellular cell cycle progression at a step downstream of cyclin D1 induction)
Expression: up-regulated (the hepatic enzyme activity is significantly increased in nuclear and cytoplasmic fractions following partial hepatectomy. Isoform-specific effects of partial hepatectomy on isozyme HDAC mRNA and protein expression, with increased isozyme expression of the class I HDACs, 1 and 8, and class II HDAC4 in regenerating liver. Hepatic expression of (class II) HDAC5 is unchanged after partial hepatectomy, HDAC5 exhibits transient nuclear accumulation in regenerating liver)
Localisation: cytoplasm (subcellular localization of the class II HDACs 4, 5, and 7 is regulated by phosphorylation-dependent shuttling between the cytoplasmic and nuclear compartments); nucleus (isozymes HDACs 1 and 2 are exclusively localized in the nucleus)
Source tissue: liver
Names used: zinc-dependent histone deacetylase; Zn-HDAC

Wong, J.C.; Tang, G.; Wu, X.; Liang, C.; Zhang, Z.; Guo, L.; Peng, Z.; Zhang, W.; Lin, X.; Wang, Z.; Mei, J.; Chen, J.; Pan, S.; Zhang, N.; Liu, Y.; Zhou, M.; Feng, L.; Zhao, W.; Li, S.; Zhang, C.; Zhang, M.; Rong, Y.; Jin, T.G.; Zhang, X.; Ren, S.; Ji, Y.; Zhao, R.; She, J.; Ren, Y.; Xu, C.; Chen, D.; Cai, J.; Shan, S. Pharmacokinetic optimization of class-selective histone deacetylase inhibitors and identification of associated candidate predictive biomarkers of hepatocellular carcinoma tumor response (2012), J. Med. Chem., 55, 8903-8925.
Organisms: Homo sapiens, Mus musculus
Protein: HDAC1 (Q13547) [Homo sapiens]; Hdac1 (O09106) [Mus musculus]
Inhibitors (-): (2E)-N-(2-aminophenyl)-3-(4-{1-[(2-hydroxyethyl)amino]-2-oxo-2-[4-(trifluoromethyl)anilino]ethyl}phenyl)prop-2-enamide [Homo sapiens, Mus musculus]; (2E)-N-(2-aminophenyl)-3-(4-{1-[(3S)-3-(dimethylamino)pyrrolidin-1-yl]-2-oxo-2-[4-(trifluoromethyl)anilino]ethyl}phenyl)prop-2-enamide [Homo sapiens, Mus musculus]; (2E)-N-(2-aminophenyl)-3-[4-(1-{[2-(morpholin-4-yl)ethyl]amino}-2-oxo-2-[4-(trifluoromethyl)anilino]ethyl)phenyl]prop-2-enamide [Homo sapiens, Mus musculus]; (2E)-N-(2-aminophenyl)-3-{4-[2-(4-bromoanilino)-1-(3-hydroxypyrrolidin-1-yl)-2-oxoethyl]phenyl}prop-2-enamide [Homo sapiens, Mus musculus]; (3R)-4-{4-[(1E)-3-(2-aminoanilino)-3-oxoprop-1-en-1-yl]-2-fluorophenyl}-N-(4-chlorophenyl)-1-methylpyrrolidine-3-carboxamide [Homo sapiens, Mus musculus]; (3R)-4-{4-[(1E)-3-(2-aminoanilino)-3-oxoprop-1-en-1-yl]phenyl}-1-benzyl-N-(4-chlorophenyl)pyrrolidine-3-carboxamide [Homo sapiens, Mus musculus]; (3R)-4-{4-[(1E)-3-(2-aminoanilino)-3-oxoprop-1-en-1-yl]phenyl}-1-methyl-N-(3-methylphenyl)pyrrolidine-3-carboxamide [Homo sapiens, Mus musculus]; (3R)-4-{4-[(1E)-3-(2-aminoanilino)-3-oxoprop-1-en-1-yl]phenyl}-1-methyl-N-(4-methylphenyl)pyrrolidine-3-carboxamide [Homo sapiens, Mus musculus]; (3R)-4-{4-[(1E)-3-(2-aminoanilino)-3-oxoprop-1-en-1-yl]phenyl}-1-methyl-N-(6-methylpyridin-3-yl)pyrrolidine-3-carboxamide [Homo sapiens, Mus musculus]; (3R)-4-{4-[(1E)-3-(2-aminoanilino)-3-oxoprop-1-en-1-yl]phenyl}-1-methyl-N-(piperidin-1-yl)pyrrolidine-3-carboxamide [Homo sapiens, Mus musculus]; (3R)-4-{4-[(1E)-3-(2-aminoanilino)-3-oxoprop-1-en-1-yl]phenyl}-1-methyl-N-(propan-2-yl)pyrrolidine-3-carboxamide [Homo sapiens, Mus musculus]; (3R)-4-{4-[(1E)-3-(2-aminoanilino)-3-oxoprop-1-en-1-yl]phenyl}-1-methyl-N-(pyridin-2-yl)pyrrolidine-3-carboxamide [Homo sapiens, Mus musculus]; (3R)-4-{4-[(1E)-3-(2-aminoanilino)-3-oxoprop-1-en-1-yl]phenyl}-1-methyl-N-(pyridin-3-yl)pyrrolidine-3-carboxamide [Homo sapiens, Mus musculus]; (3R)-4-{4-[(1E)-3-(2-aminoanilino)-3-oxoprop-1-en-1-yl]phenyl}-1-methyl-N-(pyridin-4-yl)pyrrolidine-3-carboxamide [Homo sapiens, Mus musculus]; (3R)-4-{4-[(1E)-3-(2-aminoanilino)-3-oxoprop-1-en-1-yl]phenyl}-1-methyl-N-phenylpyrrolidine-3-carboxamide [Homo sapiens, Mus musculus]; (3R)-4-{4-[(1E)-3-(2-aminoanilino)-3-oxoprop-1-en-1-yl]phenyl}-1-methyl-N-[4-(propan-2-yl)phenyl]pyrrolidine-3-carboxamide [Homo sapiens, Mus musculus]; (3R)-4-{4-[(1E)-3-(2-aminoanilino)-3-oxoprop-1-en-1-yl]phenyl}-1-methyl-N-[4-(trifluoromethyl)phenyl]pyrrolidine-3-carboxamide [Homo sapiens, Mus musculus]; (3R)-4-{4-[(1E)-3-(2-aminoanilino)-3-oxoprop-1-en-1-yl]phenyl}-N-(2,4-difluorophenyl)-1-methylpyrrolidine-3-carboxamide [Homo sapiens, Mus musculus]; (3R)-4-{4-[(1E)-3-(2-aminoanilino)-3-oxoprop-1-en-1-yl]phenyl}-N-(2-chloro-4-fluorophenyl)-1-methylpyrrolidine-3-carboxamide [Homo sapiens, Mus musculus]; (3R)-4-{4-[(1E)-3-(2-aminoanilino)-3-oxoprop-1-en-1-yl]phenyl}-N-(2-fluorophenyl)-1-methylpyrrolidine-3-carboxamide [Homo sapiens, Mus musculus]; (3R)-4-{4-[(1E)-3-(2-aminoanilino)-3-oxoprop-1-en-1-yl]phenyl}-N-(3,4-dichlorophenyl)-1-methylpyrrolidine-3-carboxamide [Homo sapiens, Mus musculus]; (3R)-4-{4-[(1E)-3-(2-aminoanilino)-3-oxoprop-1-en-1-yl]phenyl}-N-(3,4-difluorophenyl)-1-methylpyrrolidine-3-carboxamide [Homo sapiens, Mus musculus]; (3R)-4-{4-[(1E)-3-(2-aminoanilino)-3-oxoprop-1-en-1-yl]phenyl}-N-(3-bromo-4-fluorophenyl)-1-methylpyrrolidine-3-carboxamide [Homo sapiens, Mus musculus]; (3R)-4-{4-[(1E)-3-(2-aminoanilino)-3-oxoprop-1-en-1-yl]phenyl}-N-(3-chloro-4-fluorophenyl)-1-methylpyrrolidine-3-carboxamide [Homo sapiens, Mus musculus]; (3R)-4-{4-[(1E)-3-(2-aminoanilino)-3-oxoprop-1-en-1-yl]phenyl}-N-(3-chlorophenyl)-1-methylpyrrolidine-3-carboxamide [Homo sapiens, Mus musculus]; (3R)-4-{4-[(1E)-3-(2-aminoanilino)-3-oxoprop-1-en-1-yl]phenyl}-N-(3-fluorophenyl)-1-methylpyrrolidine-3-carboxamide [Homo sapiens, Mus musculus]; (3R)-4-{4-[(1E)-3-(2-aminoanilino)-3-oxoprop-1-en-1-yl]phenyl}-N-(3-methoxyphenyl)-1-methylpyrrolidine-3-carboxamide [Homo sapiens, Mus musculus]
Inhibitors (-): (3R)-4-{4-[(1E)-3-(2-aminoanilino)-3-oxoprop-1-en-1-yl]phenyl}-N-(4-bromophenyl)-1-methylpyrrolidine-3-carboxamide [Homo sapiens, Mus musculus]; (3R)-4-{4-[(1E)-3-(2-aminoanilino)-3-oxoprop-1-en-1-yl]phenyl}-N-(4-chloro-3-methylphenyl)-1-methylpyrrolidine-3-carboxamide [Homo sapiens, Mus musculus]; (3R)-4-{4-[(1E)-3-(2-aminoanilino)-3-oxoprop-1-en-1-yl]phenyl}-N-(4-chlorophenyl)-1-(2,2,2-trifluoroethyl)pyrrolidine-3-carboxamide [Homo sapiens, Mus musculus]; (3R)-4-{4-[(1E)-3-(2-aminoanilino)-3-oxoprop-1-en-1-yl]phenyl}-N-(4-chlorophenyl)-1-(2,2-difluoroethyl)pyrrolidine-3-carboxamide [Homo sapiens, Mus musculus]; (3R)-4-{4-[(1E)-3-(2-aminoanilino)-3-oxoprop-1-en-1-yl]phenyl}-N-(4-chlorophenyl)-1-(2,2-dimethylpropyl)pyrrolidine-3-carboxamide [Homo sapiens, Mus musculus]; (3R)-4-{4-[(1E)-3-(2-aminoanilino)-3-oxoprop-1-en-1-yl]phenyl}-N-(4-chlorophenyl)-1-(2-fluoroethyl)pyrrolidine-3-carboxamide [Homo sapiens, Mus musculus]; (3R)-4-{4-[(1E)-3-(2-aminoanilino)-3-oxoprop-1-en-1-yl]phenyl}-N-(4-chlorophenyl)-1-(2-hydroxy-2-methylpropyl)pyrrolidine-3-carboxamide [Mus musculus]; (3R)-4-{4-[(1E)-3-(2-aminoanilino)-3-oxoprop-1-en-1-yl]phenyl}-N-(4-chlorophenyl)-1-(2-hydroxyethyl)pyrrolidine-3-carboxamide [Mus musculus]; (3R)-4-{4-[(1E)-3-(2-aminoanilino)-3-oxoprop-1-en-1-yl]phenyl}-N-(4-chlorophenyl)-1-(2-methoxyethyl)pyrrolidine-3-carboxamide [Homo sapiens, Mus musculus]; (3R)-4-{4-[(1E)-3-(2-aminoanilino)-3-oxoprop-1-en-1-yl]phenyl}-N-(4-chlorophenyl)-1-(3-hydroxy-2,2-dimethylpropyl)pyrrolidine-3-carboxamide [Homo sapiens, Mus musculus]; (3R)-4-{4-[(1E)-3-(2-aminoanilino)-3-oxoprop-1-en-1-yl]phenyl}-N-(4-chlorophenyl)-1-(cyanomethyl)pyrrolidine-3-carboxamide [Homo sapiens, Mus musculus]; (3R)-4-{4-[(1E)-3-(2-aminoanilino)-3-oxoprop-1-en-1-yl]phenyl}-N-(4-chlorophenyl)-1-(oxan-4-yl)pyrrolidine-3-carboxamide [Homo sapiens, Mus musculus]; (3R)-4-{4-[(1E)-3-(2-aminoanilino)-3-oxoprop-1-en-1-yl]phenyl}-N-(4-chlorophenyl)-1-(propan-2-yl)pyrrolidine-3-carboxamide [Homo sapiens, Mus musculus]; (3R)-4-{4-[(1E)-3-(2-aminoanilino)-3-oxoprop-1-en-1-yl]phenyl}-N-(4-chlorophenyl)-1-(pyrimidin-2-yl)pyrrolidine-3-carboxamide [Homo sapiens, Mus musculus]; (3R)-4-{4-[(1E)-3-(2-aminoanilino)-3-oxoprop-1-en-1-yl]phenyl}-N-(4-chlorophenyl)-1-cyclobutylpyrrolidine-3-carboxamide [Homo sapiens, Mus musculus]; (3R)-4-{4-[(1E)-3-(2-aminoanilino)-3-oxoprop-1-en-1-yl]phenyl}-N-(4-chlorophenyl)-1-ethylpyrrolidine-3-carboxamide [Homo sapiens, Mus musculus]; (3R)-4-{4-[(1E)-3-(2-aminoanilino)-3-oxoprop-1-en-1-yl]phenyl}-N-(4-chlorophenyl)-1-methylpyrrolidine-3-carboxamide [Homo sapiens, Mus musculus]; (3R)-4-{4-[(1E)-3-(2-aminoanilino)-3-oxoprop-1-en-1-yl]phenyl}-N-(4-cyanophenyl)-1-methylpyrrolidine-3-carboxamide [Homo sapiens, Mus musculus]; (3R)-4-{4-[(1E)-3-(2-aminoanilino)-3-oxoprop-1-en-1-yl]phenyl}-N-(4-cyclopropylphenyl)-1-methylpyrrolidine-3-carboxamide [Homo sapiens, Mus musculus]; (3R)-4-{4-[(1E)-3-(2-aminoanilino)-3-oxoprop-1-en-1-yl]phenyl}-N-(4-fluoro-3-methylphenyl)-1-methylpyrrolidine-3-carboxamide [Homo sapiens, Mus musculus]; (3R)-4-{4-[(1E)-3-(2-aminoanilino)-3-oxoprop-1-en-1-yl]phenyl}-N-(4-fluorophenyl)-1-methylpyrrolidine-3-carboxamide [Homo sapiens, Mus musculus]; (3R)-4-{4-[(1E)-3-(2-aminoanilino)-3-oxoprop-1-en-1-yl]phenyl}-N-(4-methoxyphenyl)-1-methylpyrrolidine-3-carboxamide [Homo sapiens, Mus musculus]; (3R)-4-{4-[(1E)-3-(2-aminoanilino)-3-oxoprop-1-en-1-yl]phenyl}-N-(5-chloropyridin-2-yl)-1-methylpyrrolidine-3-carboxamide [Homo sapiens, Mus musculus]; (3R)-4-{4-[(1E)-3-(2-aminoanilino)-3-oxoprop-1-en-1-yl]phenyl}-N-cyclopentyl-1-methylpyrrolidine-3-carboxamide [Homo sapiens, Mus musculus]; (3R)-4-{4-[(1E)-3-(2-aminoanilino)-3-oxoprop-1-en-1-yl]phenyl}-N-cyclopropyl-1-methylpyrrolidine-3-carboxamide [Homo sapiens, Mus musculus]; (3R)-4-{4-[(1E)-3-(2-aminoanilino)-3-oxoprop-1-en-1-yl]phenyl}-N~3~-(4-chlorophenyl)-N~1~,N~1~-diethylpyrrolidine-1,3-dicarboxamide [Homo sapiens, Mus musculus]; (3R)-4-{4-[(1E)-3-(2-aminoanilino)-3-oxoprop-1-en-1-yl]phenyl}-N~3~-(4-chlorophenyl)-N~1~-ethylpyrrolidine-1,3-dicarboxamide [Homo sapiens, Mus musculus]
Inhibitors (-): (3R)-4-{5-[(1E)-3-(2-aminoanilino)-3-oxoprop-1-en-1-yl]pyrazin-2-yl}-N-(4-chlorophenyl)-1-methylpyrrolidine-3-carboxamide [Homo sapiens, Mus musculus]; (3R)-4-{5-[(1E)-3-(2-aminoanilino)-3-oxoprop-1-en-1-yl]pyridin-2-yl}-N-(4-chlorophenyl)-1-methylpyrrolidine-3-carboxamide [Homo sapiens, Mus musculus]; (3R)-4-{6-[(1E)-3-(2-aminoanilino)-3-oxoprop-1-en-1-yl]pyridazin-3-yl}-N-(4-chlorophenyl)-1-methylpyrrolidine-3-carboxamide [Homo sapiens, Mus musculus]; (3R)-4-{6-[(1E)-3-(2-aminoanilino)-3-oxoprop-1-en-1-yl]pyridin-3-yl}-N-(4-chlorophenyl)-1-methylpyrrolidine-3-carboxamide [Homo sapiens, Mus musculus]; (3R,4S)-4-{4-[(1E)-3-(2-aminoanilino)-3-oxoprop-1-en-1-yl]phenyl}-N-(4-chlorophenyl)-1-methylpyrrolidine-3-carboxamide [Homo sapiens, Mus musculus]; chidamide [Homo sapiens, Mus musculus]; entinostat [Homo sapiens, Mus musculus]; mocetinostat [Homo sapiens, Mus musculus]; pharmacokinetic optimization of class-selective histone deacetylase inhibitors and identification of associated candidate predictive biomarkers of hepatocellular carcinoma tumor response, structure-activity and structure-property relationships for trans-3,4-disubstituted pyrrolidine inhibitors, overview. No inhibition by (3R)-4-{4-[(1E)-3-(2-aminoanilino)-3-oxoprop-1-en-1-yl]phenyl}-N-(4-chlorophenyl)-1-(2-hydroxyethyl)pyrrolidine-3-carboxamide and (3R)-4-{4-[(1E)-3-(2-aminoanilino)-3-oxoprop-1-en-1-yl]phenyl}-N-(4-chlorophenyl)-1-(2-hydroxy-2-methylpropyl)pyrrolidine-3-carboxamide [Homo sapiens]; pharmacokinetic optimization of class-selective histone deacetylase inhibitors and identification of associated candidate predictive biomarkers of hepatocellular carcinoma tumor response, structure-activity and structure-property relationships for trans-3,4-disubstituted pyrrolidine inhibitors, overview [Mus musculus]; panobinostat [Homo sapiens, Mus musculus]; resminostat [Homo sapiens, Mus musculus]; vorinostat [Homo sapiens, Mus musculus]
Localisation: nucleus [Mus musculus]
Names used: HDAC1 [Homo sapiens, Mus musculus]

Hnisz, D.; Bardet, A.F.; Nobile, C.J.; Petryshyn, A.; Glaser, W.; Schoeck, U.; Stark, A.; Kuchler, K. A histone deacetylase adjusts transcription kinetics at coding sequences during Candida albicans morphogenesis (2012), PLoS Genet., 8, e1003118.
Organisms: Candida albicans
Natural substrates and products: deacetylation of histone H4 by Set3C is independent of H3K4 methylation at the PFK1 locus. Set3 interacts with Hos2; N-acetyl-lysine-histone H4 + H2O -> acetate + histone H4; N-acetyl-lysine4-histone H3 + H2O -> acetate + histone H3
Function: evolution (Set3C is a conserved nuclear complex, Set3 interacts with Hos2); physiological function (the Set3 complex acts as a repressor of hyphal differentiation and its function requires functional cAMP/PKA signaling, Set3C also controls morphogenesis through a transcription factor cluster, it is a co-factor of glycolysis and morphogenesis regulators, Set3C recruitment predicts induction and depletion predicts repression of yeast-to-hypha transition, molecular mechanism, overview. The Set3C decorates highly transcribed genes. The four phase-specific Set3C target transcription factors form a core transcriptional circuit)
Localisation: nucleus (Set3C is a conserved nuclear complex, Set3 interacts with Hos2, immunohistochemic subcellular localization analysis, overview)
Names used: Set3 complex; Set3C

Ma, P.; Schultz, R.M. Histone deacetylase 2 (HDAC2) regulates chromosome segregation and kinetochore function via H4K16 deacetylation during oocyte maturation in mouse (2013), PLoS Genet., 9, e1003377.
Organisms: Mus musculus
Protein: Hdac2 (P70288) (isozyme HDAC2)
Natural substrates and products: N-acetyl-Lys16-histone H4 + H2O -> acetate + histone H4
Function: malfunction (depleting maternal isozyme HDAC2 results in hyperacetylation of H4K16, while normal deacetylation of other lysine residues of histone H3 or H4 is observed, and defective chromosome condensation and segregation during oocyte maturation occurs in a subpopulation of oocytes, leading to increased incidence of aneuploidy likely accounts for the observed sub-fertility of mice harboring Hdac2-defective oocytes. The infertility of mice harboring Hdac1-/+/Hdac2-/- oocytes is attributed to failure of those few eggs that properly mature to metaphase II to initiate DNA replication following fertilization. Hdac1-/+/Hdac2-/- eggs are fertilized but fail to initiate DNA replication. The increased amount of acetylated H4K16 likely impairs kinetochore function in oocytes lacking isozyme HDAC2 because kinetochores in mutant oocytes are less able to form coldstable microtubule attachments and less CENP-A is located at the centromere. Phenotype, overview); physiological function (histone deacetylase 2 regulates chromosome segregation and kinetochore function via H4K16 deacetylation during oocyte maturation in mouse. HDAC2 is the major isozyme that regulates global histone acetylation during oocyte development and is largely responsible for the deacetylation of H4K16 during maturation. Histone deacetylation that occurs during oocyte maturation is critical for proper chromosome segregation)
Source tissue: oocyte
Variants: generation of homozygous Hdac2-/- and heterozygous Hdac1-/+/Hdac2-/- isozyne HDAC2 knockout mutant oocytes, penotypes overview
Names used: HDAC2; histone deacetylase 2

Kim, B.; Pithadia, A.S.; Fierke, C.A. Kinetics and thermodynamics of metal-binding to histone deacetylase 8 (2015), Protein Sci., 24, 354-365.
Organisms: Homo sapiens
Protein: HDAC8 (Q9BY41)
Metals and ions: Fe2+ (isozyme HDAC8 has higher activity with a bound Fe(II) than Zn(II), although Fe(II)-HDAC8 rapidly loses activity under aerobic conditions); Zn2+ (Zn(II)-dependent deacetylase, but isozyme HDAC8 has higher activity with a bound Fe(II) than Zn(II), although Fe(II)-HDAC8 rapidly loses activity under aerobic conditions)
Inhibitors (-): 2-(3,6-dihydroxy-9H-xanthen-9-yl)-5-(8-(hydroxyamino)-8-oxooctanamido)benzoic acid (synthesis, overview); 2-(3,6-dihydroxy-9H-xanthen-9-yl)-5-(8-methoxy-8-oxooctanamido)benzoic acid (synthesis, overview)
pH optimum: 8 (assay at)
Temperature optimum: 25 °C (assay at)
Cloning: recombinant expression of His6-tagged enzyme in Escherichia coli strain BL21(DE3)
Purification: recombinant His6-tagged enzyme from Escherichia coli strain BL21(DE3) by nickel affinity chromatography and dialysis
Names used: HDAC8; histone deacetylase 8; Zn(II)-dependent deacetylase

Munkhjargal, T.; Aboulaila, M.; Ueno, A.; Sivakumar, T.; Nakano, Y.; Yokoyama, M.; Yokoyama, N.; Igarashi, I. Cloning and characterization of histone deacetylase from Babesia bovis (2012), Vet. Parasitol., 190, 423-433.
Organisms: Babesia bovis
Protein: isozyme HDAC3
Metals and ions: Zn2+ (required, enzyme bound)
Inhibitors (-): cyclo (N-O-methyl-L-tryptophanyl-L-isoleucinyl-D-pipecolinyl-L-2-amino-8-oxodecanoyl) (i.e. apicidin, a cyclic tetrapeptide having broad-spectrum antiparasitic activity, inhibits the enzyme activity as well as the in vitro growth of Babesia parasites with an IC50 of 3.8 ng/ml)
Subunits: x * 51200, isozyme HDAC3, SDS-PAGE, x * 77200, recombinant GST-tagged isozyme HDAC3, SDS-PAGE
Molecular weight: 51200 Da (x * 51200, isozyme HDAC3, SDS-PAGE, x * 77200, recombinant GST-tagged isozyme HDAC3, SDS-PAGE); 77200 Da (x * 51200, isozyme HDAC3, SDS-PAGE, x * 77200, recombinant GST-tagged isozyme HDAC3, SDS-PAGE)
Temperature optimum: 37 °C (assay at)
Cloning: DNA and amino acid sequence determination and analysis, sequence comparisons, recombinant expression of GST-tagged isozyme HDAC3 in Escherichia coli
Application: drug development (the enzyme might be a promising target for the development of novel anti-babesial drugs)
Names used: HDAC; HDAC 3; HDAC3

Castaneda, C.A.; Lopez, J.E.; Joseph, C.G.; Scholle, M.D.; Mrksich, M.; Fierke, C.A. Active site metal identity alters histone deacetylase 8 substrate selectivity a potential novel regulatory mechanism (2017), Biochemistry, 56, 5663-5670 .
Organisms: Homo sapiens
Protein: HDAC8 (Q9BY41)
Substrates and products: Boc-Lys(ac)-coumarin + H2O -> Boc-Lys-coumarin + acetate (i.e. Boc-K(ac)-Fluor-de-Lys); CKDLK(ac)RLFS + H2O -> CKDLKRLFS + acetate (i.e. CREB94); LGDGK(ac)MKS + H2O -> LGDGKMKS + acetate (i.e. THRAP3, low activity); LGK(ac)FRR + H2O -> LGKFRR + acetate (i.e. La-related protein 1, LARP1, best peptide substrate); the efficiency of HDAC8-catalyzed deacetylation of a methylcoumarin peptide varies depending on the identity of the divalent metal ion in the HDAC8 active site, overview. Both protein structure and long-range HDAC8-substrate interactions contribute to substrate selectivity, peptide substrate evaluation; RHK(ac)K(ac)-coumarin + H2O -> RHKK-coumarin + 2 acetate (i.e. HDAC8 Fluor-de-Lys or HDAC8 p53 FdL, low activity); RHKK(ac)-coumarin + H2O -> RHKK-coumarin + acetate (i.e. SIRT1 Fluor-de-Lys); RVIGAKK(ac)DQ + H2O -> RVIGAKKDQ + acetate (a SMC3 9mer); RVIGAKK(ac)DQY + H2O -> RVIGAKKDQY + acetate (a SMC3 10mer); STPVK(ac)FISR + H2O -> STPVKFISR + acetate (i.e. CSRP2BP); TKQTARK(ac)STGGKA + H2O -> TKQTARKSTGGKA + acetate (a H3K9 13mer)
Metals and ions: Co2+ (activates); Fe2+ (activates, Fe(II)-HDAC8 is sensitive to oxidation and is not activated by Fe(III)); the active site metal identity alters histone deacetylase 8 substrate selectivity. HDAC8 is activated by several divalent metal ions suggesting metal-dependent regulation of this enzyme in vivo. Fe(II)-HDAC8 catalyzes deacetylation of peptides comparable to or faster than Zn(II)-HDAC8. The residues that coordinate the active site metal ion (His180, Asp267, and Asp178) are positioned by the flexible loops. Intrinsic properties of the metal ion, including Lewis acidity and size, can influence the structure and dynamics of the loop regions and alter the binding interface presented to substrates. Altering the active site metal ion coordination is expected to propagate structural changes to the peptide binding site via the residues in the hydrophobic shell around the metal ligands; Zn2+ (activates)
Inhibitors (-): suberoylanilide hydroxamic acid (SAHA, Ki, for the T-cell lymphoma drug suberoylanilide hydroxamic acid (SAHA) is different for each metal-substituted HDAC8)
kcat/KM: substrate specifcity, catalytic efficiencies with different peptides substrates of the enzyme with bound Fe2+ and/or Zn2+, overview
Function: evolution (histone deacetylase 8 (HDAC8) is a member of the class I acetyl-lysine deacetylase (HDAC) family); physiological function (the active site metal identity alters histone deacetylase 8 substrate selectivity, which may be a potential regulatory mechanism)
Source tissue: HeLa cell
Names used: acetyl-lysine deacetylase; class I acetyl-lysine deacetylase; HDAC8; histone deacetylase 8